Transport, Inner Membrane in Escherichia coli O157:H7 str. EC4115 (part 1 of 2)
Subsystem of iECH74115_1262, a genome-scale metabolic model of Escherichia coli O157:H7 str. EC4115. It holds 320 reactions and 232 genes.

- 1,2-Diacyl-sn-glycerol (ditetradecanoyl, n-C14:0) [periplasm] => 1,2-Diacyl-sn-glycerol (ditetradecanoyl, n-C14:0) [cytosol]. 1,2 diacylglycerol transport via flipping (periplasm to cytoplasm, n-C14:0), no gene assigned. MetaNetX MNXR94676.
- 1,2-Diacyl-sn-glycerol (ditetradec-7-enoyl, n-C14:1) [periplasm] => 1,2-Diacyl-sn-glycerol (ditetradec-7-enoyl, n-C14:1) [cytosol]. 1,2 diacylglycerol transport via flipping (periplasm to cytoplasm, n-C14:1), no gene assigned. MetaNetX MNXR94677.
- 1,2-Diacyl-sn-glycerol (dihexadecanoyl, n-C16:0) [periplasm] => 1,2-Diacyl-sn-glycerol (dihexadecanoyl, n-C16:0) [cytosol]. 1,2 diacylglycerol transport via flipping (periplasm to cytoplasm, n-C16:0), no gene assigned. MetaNetX MNXR94678.
- 1,2-Diacyl-sn-glycerol (dihexadec-9-enoyl, n-C16:1) [periplasm] => 1,2-Diacyl-sn-glycerol (dihexadec-9-enoyl, n-C16:1) [cytosol]. 1,2 diacylglycerol transport via flipping (periplasm to cytoplasm, n-C16:1), no gene assigned. MetaNetX MNXR94679.
- 1,2-Diacyl-sn-glycerol (dioctadecanoyl, n-C18:0) [periplasm] => 1,2-Diacyl-sn-glycerol (dioctadecanoyl, n-C18:0) [cytosol]. 1,2 diacylglycerol transport via flipping (periplasm to cytoplasm, n-C18:0), no gene assigned. MetaNetX MNXR94680.
- 1,2-Diacyl-sn-glycerol (dioctadec-11-enoyl, n-C18:1) [periplasm] => 1,2-Diacyl-sn-glycerol (dioctadec-11-enoyl, n-C18:1) [cytosol]. 1,2 diacylglycerol transport via flipping (periplasm to cytoplasm, n-C18:1), no gene assigned. MetaNetX MNXR94681.
- (R)-Propane-1,2-diol [periplasm] <=> (R)-Propane-1,2-diol [cytosol]. (R)-Propane-1,2-diol facilitated transport (periplasm), no gene assigned. MetaNetX MNXR94683.
- (S)-Propane-1,2-diol [periplasm] <=> (S)-Propane-1,2-diol [cytosol]. (S)-Propane-1,2-diol facilitated transport (periplasm), no gene assigned. MetaNetX MNXR94684.
- 1,4-alpha-D-glucan [periplasm] + ATP [cytosol] + H2O [cytosol] => 1,4-alpha-D-glucan [cytosol] + ADP [cytosol] + H+ [cytosol] + Phosphate [cytosol]. 1,4-alpha-D-glucan transport via ABC system (periplasm), encoded by malE and malF and malG and malK. MetaNetX MNXR94693.
- 2,3-diaminopropionate [periplasm] + H+ [periplasm] => 2,3-diaminopropionate [cytosol] + H+ [cytosol]. 2,3-diaminopropionate transport in via proton symport, no gene assigned. MetaNetX MNXR94727.
- 2-dodecanoyl-sn-glycerol 3-phosphate [periplasm] => 2-dodecanoyl-sn-glycerol 3-phosphate [cytosol]. 2-Acyl-sn-glycero-3-phosphatidate (n-C12:0) transporter via facilitated diffusion (periplasm), encoded by lplT. MetaNetX MNXR94743.
- 2-tetradecanoyl-sn-glycerol 3-phosphate [periplasm] => 2-tetradecanoyl-sn-glycerol 3-phosphate [cytosol]. 2-Acyl-sn-glycero-3-phosphatidate (n-C14:0) transporter via facilitated diffusion (periplasm), encoded by lplT. MetaNetX MNXR94744.
- 2-tetradec-7-enoyl-sn-glycerol 3-phosphate [periplasm] => 2-tetradec-7-enoyl-sn-glycerol 3-phosphate [cytosol]. 2-Acyl-sn-glycero-3-phosphatidate (n-C14:1) transporter via facilitated diffusion (periplasm), encoded by lplT. MetaNetX MNXR94745.
- 2-hexadecanoyl-sn-glycerol 3-phosphate [periplasm] => 2-hexadecanoyl-sn-glycerol 3-phosphate [cytosol]. 2-Acyl-sn-glycero-3-phosphatidate (n-C16:0) transporter via facilitated diffusion (periplasm), encoded by lplT. MetaNetX MNXR94746.
- 2-hexadec-9-enoyl-sn-glycerol 3-phosphate [periplasm] => 2-hexadec-9-enoyl-sn-glycerol 3-phosphate [cytosol]. 2-Acyl-sn-glycero-3-phosphatidate (n-C16:1) transporter via facilitated diffusion (periplasm), encoded by lplT. MetaNetX MNXR94747.
- 2-octadecanoyl-sn-glycerol 3-phosphate [periplasm] => 2-octadecanoyl-sn-glycerol 3-phosphate [cytosol]. 2-Acyl-sn-glycero-3-phosphatidate (n-C18:0) transporter via facilitated diffusion (periplasm), encoded by lplT. MetaNetX MNXR94748.
- 2-octadec-11-enoyl-sn-glycerol 3-phosphate [periplasm] => 2-octadec-11-enoyl-sn-glycerol 3-phosphate [cytosol]. 2-Acyl-sn-glycero-3-phosphatidate (n-C18:1) transporter via facilitated diffusion (periplasm), encoded by lplT. MetaNetX MNXR94749.
- 2-Acyl-sn-glycero-3-phosphoethanolamine (n-C12:0) [periplasm] => 2-Acyl-sn-glycero-3-phosphoethanolamine (n-C12:0) [cytosol]. 2-Acyl-sn-glycero-3-phosphoethanolamine (n-C12:0) transporter via facilitated diffusion (periplasm), encoded by lplT. MetaNetX MNXR94750.
- 2-Acyl-sn-glycero-3-phosphoethanolamine (n-C14:0) [periplasm] => 2-Acyl-sn-glycero-3-phosphoethanolamine (n-C14:0) [cytosol]. 2-Acyl-sn-glycero-3-phosphoethanolamine (n-C14:0) transporter via facilitated diffusion (periplasm), encoded by lplT. MetaNetX MNXR94751.
- 2-Acyl-sn-glycero-3-phosphoethanolamine (n-C14:1) [periplasm] => 2-Acyl-sn-glycero-3-phosphoethanolamine (n-C14:1) [cytosol]. 2-Acyl-sn-glycero-3-phosphoethanolamine (n-C14:1) transporter via facilitated diffusion (periplasm), encoded by lplT. MetaNetX MNXR94752.
- 2-Acyl-sn-glycero-3-phosphoethanolamine (n-C16:0) [periplasm] => 2-Acyl-sn-glycero-3-phosphoethanolamine (n-C16:0) [cytosol]. 2-Acyl-sn-glycero-3-phosphoethanolamine (n-C16:0) transporter via facilitated diffusion (periplasm), encoded by lplT. MetaNetX MNXR94753.
- 2-Acyl-sn-glycero-3-phosphoethanolamine (n-C16:1) [periplasm] => 2-Acyl-sn-glycero-3-phosphoethanolamine (n-C16:1) [cytosol]. 2-Acyl-sn-glycero-3-phosphoethanolamine (n-C16:1) transporter via facilitated diffusion (periplasm), encoded by lplT. MetaNetX MNXR94754.
- 2-Acyl-sn-glycero-3-phosphoethanolamine (n-C18:0) [periplasm] => 2-Acyl-sn-glycero-3-phosphoethanolamine (n-C18:0) [cytosol]. 2-Acyl-sn-glycero-3-phosphoethanolamine (n-C18:0) transporter via facilitated diffusion (periplasm), encoded by lplT. MetaNetX MNXR94755.
- 2-Acyl-sn-glycero-3-phosphoethanolamine (n-C18:1) [periplasm] => 2-Acyl-sn-glycero-3-phosphoethanolamine (n-C18:1) [cytosol]. 2-Acyl-sn-glycero-3-phosphoethanolamine (n-C18:1) transporter via facilitated diffusion (periplasm), encoded by lplT. MetaNetX MNXR94756.
- 2-Acyl-sn-glycero-3-phosphoglycerol (n-C12:0) [periplasm] => 2-Acyl-sn-glycero-3-phosphoglycerol (n-C12:0) [cytosol]. 2-Acyl-sn-glycero-3-phosphoglycerol (n-C12:0) transporter via facilitated diffusion (periplasm), encoded by lplT. MetaNetX MNXR94764.
- 2-Acyl-sn-glycero-3-phosphoglycerol (n-C14:0) [periplasm] => 2-Acyl-sn-glycero-3-phosphoglycerol (n-C14:0) [cytosol]. 2-Acyl-sn-glycero-3-phosphoglycerol (n-C14:0) transporter via facilitated diffusion (periplasm), encoded by lplT. MetaNetX MNXR94765.
- 2-Acyl-sn-glycero-3-phosphoglycerol (n-C14:1) [periplasm] => 2-Acyl-sn-glycero-3-phosphoglycerol (n-C14:1) [cytosol]. 2-Acyl-sn-glycero-3-phosphoglycerol (n-C14:1) transporter via facilitated diffusion (periplasm), encoded by lplT. MetaNetX MNXR94766.
- 2-Acyl-sn-glycero-3-phosphoglycerol (n-C16:0) [periplasm] => 2-Acyl-sn-glycero-3-phosphoglycerol (n-C16:0) [cytosol]. 2-Acyl-sn-glycero-3-phosphoglycerol (n-C16:0) transporter via facilitated diffusion (periplasm), encoded by lplT. MetaNetX MNXR94767.
- 2-Acyl-sn-glycero-3-phosphoglycerol (n-C16:1) [periplasm] => 2-Acyl-sn-glycero-3-phosphoglycerol (n-C16:1) [cytosol]. 2-Acyl-sn-glycero-3-phosphoglycerol (n-C16:1) transporter via facilitated diffusion (periplasm), encoded by lplT. MetaNetX MNXR94768.
- 2-Acyl-sn-glycero-3-phosphoglycerol (n-C18:0) [periplasm] => 2-Acyl-sn-glycero-3-phosphoglycerol (n-C18:0) [cytosol]. 2-Acyl-sn-glycero-3-phosphoglycerol (n-C18:0) transporter via facilitated diffusion (periplasm), encoded by lplT. MetaNetX MNXR94769.
- 2-Acyl-sn-glycero-3-phosphoglycerol (n-C18:1) [periplasm] => 2-Acyl-sn-glycero-3-phosphoglycerol (n-C18:1) [cytosol]. 2-Acyl-sn-glycero-3-phosphoglycerol (n-C18:1) transporter via facilitated diffusion (periplasm), encoded by lplT. MetaNetX MNXR94770.
- 1,2-Diacyl-sn-glycerol (didodecanoyl, n-C12:0) [periplasm] => 1,2-Diacyl-sn-glycerol (didodecanoyl, n-C12:0) [cytosol]. 1,2 diacylglycerol transport via flipping (periplasm to cytoplasm, n-C12:0), no gene assigned. MetaNetX MNXR94675.
- 5-Methylthio-D-ribose [cytosol] + H+ [cytosol] => 5-Methylthio-D-ribose [periplasm] + H+ [periplasm]. 5-Methylthio-D-ribose transport via proton symport (periplasm), no gene assigned. MetaNetX MNXR95090.
- 3-Hydroxypropanoate [cytosol] + H+ [cytosol] => 3-Hydroxypropanoate [periplasm] + H+ [periplasm]. 3-hydroxypropionate transport via proton symport (periplasm), no gene assigned. MetaNetX MNXR94905.
- Acetaldehyde [periplasm] <=> Acetaldehyde [cytosol]. Acetaldehyde reversible transport (periplasm), spontaneous (no gene). MetaNetX MNXR95212.
- Adenine [periplasm] + H+ [periplasm] <=> Adenine [cytosol] + H+ [cytosol]. Adenine transport via proton symport (reversible) (periplasm), encoded by yicE or ECH74115_5145. Rhea 28722, 28720; MetaNetX MNXR95446.
- N-Acetyl-D-glucosamine [periplasm] + Phosphoenolpyruvate [cytosol] => N-Acetyl-D-glucosamine 6-phosphate [cytosol] + Pyruvate [cytosol]. N-Acetyl-D-glucosamine transport via PEP:Pyr PTS  (periplasm), encoded by (crr and ptsG and ptsH and ptsI) or (nagE and ptsH and ptsI). MetaNetX MNXR95253.
- H+ [periplasm] + Pyruvate [periplasm] <=> H+ [cytosol] + Pyruvate [cytosol]. Pyruvate reversible transport via proton symport (periplasm), no gene assigned. MetaNetX MNXR103385.
- N-Acetyl-D-mannosamine [periplasm] + Phosphoenolpyruvate [cytosol] => N-Acetyl-D-mannosamine 6-phosphate [cytosol] + Pyruvate [cytosol]. N-acetyl-D-mannosamine transport via PTS  (periplasm), encoded by manX and manY and manZ and ptsH and ptsI. MetaNetX MNXR95275.
- N-Acetylmuramate [periplasm] + Phosphoenolpyruvate [cytosol] => N-acetylmuramate 6-phosphate [cytosol] + Pyruvate [cytosol]. N-acetylmuramate transport via PEP:Pyr PTS (periplasm), encoded by crr and murP and ptsH and ptsI. MetaNetX MNXR95278.
- N-Acetylneuraminate [periplasm] + H+ [periplasm] => N-Acetylneuraminate [cytosol] + H+ [cytosol]. N-acetylneuraminate proton symport (periplasm), encoded by nanT1. Rhea 28990, 28989; MetaNetX MNXR95291.
- Adenosine [periplasm] + H+ [periplasm] => Adenosine [cytosol] + H+ [cytosol]. Adenosine transport in via proton symport (periplasm), encoded by nupG or nupC. Rhea 29988, 29990; MetaNetX MNXR95461.
- Adenosylcobalamin [periplasm] + ATP [cytosol] + H2O [cytosol] => Adenosylcobalamin [cytosol] + ADP [cytosol] + H+ [cytosol] + Phosphate [cytosol]. Adenosylcobalamin transport via ABC system (periplasm), encoded by btuC and btuD and btuF. MetaNetX MNXR95471.
- O-Acetyl-L-serine [cytosol] => O-Acetyl-L-serine [periplasm]. O-Acetyl-L-serine export via facilitated transport, encoded by ECH74115_3815 or eamA. Rhea 29659, 29660; MetaNetX MNXR95416.
- Acetate [periplasm] + H+ [periplasm] <=> Acetate [cytosol] + H+ [cytosol]. Acetate reversible transport via proton symport (periplasm), no gene assigned. MetaNetX MNXR95429.
- Acetate [periplasm] + Sodium [periplasm] => Acetate [cytosol] + Sodium [cytosol]. Na+/Acetate symport (periplasm), encoded by actP. MetaNetX MNXR95430.
- L-Alanine [periplasm] + ATP [cytosol] + H2O [cytosol] => ADP [cytosol] + L-Alanine [cytosol] + H+ [cytosol] + Phosphate [cytosol]. L-alanine transport via ABC system (periplasm), encoded by livF and livG and livH and livJ and livM. MetaNetX MNXR95703.
- L-Alanine [periplasm] + H+ [periplasm] <=> L-Alanine [cytosol] + H+ [cytosol]. L-alanine transport in via proton symport (periplasm), no gene assigned. Rhea 29446, 29444; MetaNetX MNXR95704.
- L-Alanine [periplasm] + H+ [periplasm] => L-Alanine [cytosol] + H+ [cytosol]. L-alanine transport in via proton symport (periplasm), encoded by cycA. Rhea 29446, 29444; MetaNetX MNXR95704.
- L-Alanine [periplasm] + Sodium [periplasm] => L-Alanine [cytosol] + Sodium [cytosol]. L-alanine transport in via sodium symport (periplasm), encoded by agcS. Rhea 29286, 29283; MetaNetX MNXR95692.
- 2-Oxoglutarate [periplasm] + H+ [periplasm] <=> 2-Oxoglutarate [cytosol] + H+ [cytosol]. 2-oxoglutarate reversible transport via symport (periplasm), encoded by kgtP. Rhea 29011, 29013; MetaNetX MNXR95661.
- D-Alanyl-D-alanine [periplasm] + ATP [cytosol] + H2O [cytosol] => ADP [cytosol] + D-Alanyl-D-alanine [cytosol] + H+ [cytosol] + Phosphate [cytosol]. D-alanyl-D-alanine (DalaDala) transport via ABC system (periplasm), encoded by (ECH74115_2099 and yddR and yddQ and ECH74115_2096 and ECH74115_2095) or (dppA and dppB and dppC and dppD and dppF). MetaNetX MNXR95677.
- Allantoin [periplasm] + H+ [periplasm] <=> Allantoin [cytosol] + H+ [cytosol]. Allantoin transport in via proton symport (periplasm), encoded by ECH74115_0611. MetaNetX MNXR95770.
- Aerobactin [periplasm] + ATP [cytosol] + H2O [cytosol] => ADP [cytosol] + Aerobactin [cytosol] + H+ [cytosol] + Phosphate [cytosol]. Aerobactin transport via ABC system (periplasm), encoded by fhuB and fhuC and fhuD. MetaNetX MNXR95927.
- Arbutin [periplasm] + Phosphoenolpyruvate [cytosol] => Arbutin 6-phosphate [cytosol] + Pyruvate [cytosol]. Arbutin transport via PEP:Pyr PTS (periplasm), encoded by ascF and ptsH and ptsI. Rhea 34944, 34945; MetaNetX MNXR95932.
- L-Ascorbate [periplasm] + Phosphoenolpyruvate [cytosol] => L-ascorbate-6-phosphate [cytosol] + Pyruvate [cytosol]. L-ascorbate transport via PEP:Pyr PTS (periplasm), encoded by ptsH and ptsI and ulaC and ulaB and ulaA. MetaNetX MNXR138069.
- L-Asparagine [periplasm] + ATP [cytosol] + H2O [cytosol] => ADP [cytosol] + L-Asparagine [cytosol] + H+ [cytosol] + Phosphate [cytosol]. L-asparagine transport via ABC system (periplasm), no gene assigned. MetaNetX MNXR96065.
- L-Asparagine [periplasm] + H+ [periplasm] <=> L-Asparagine [cytosol] + H+ [cytosol]. L-asparagine reversible transport via proton symport (periplasm), encoded by ansP. MetaNetX MNXR96066.
- Arsenite [cytosol] + ATP [cytosol] + H2O [cytosol] => ADP [cytosol] + Arsenite [periplasm] + H+ [cytosol] + Phosphate [cytosol]. Arsenite efflux via ATP hydrolysis (periplasm) (EC 3.6.3.16), encoded by arsB. Rhea 11351, 11348; MetaNetX MNXR96072.
- Meso-2,6-Diaminoheptanedioate [periplasm] + ATP [cytosol] + H2O [cytosol] => Meso-2,6-Diaminoheptanedioate [cytosol] + ADP [cytosol] + H+ [cytosol] + Phosphate [cytosol]. M-diaminopimelic acid ABC transport (periplasm), no gene assigned. MetaNetX MNXR97146.
- L-Aspartate [periplasm] + ATP [cytosol] + H2O [cytosol] => ADP [cytosol] + L-Aspartate [cytosol] + H+ [cytosol] + Phosphate [cytosol]. L-aspartate transport via ABC system (periplasm) (EC 3.6.3.21), encoded by gltI and gltJ and gltK and gltL. Rhea 29039, 29040; MetaNetX MNXR96103.
- L-Aspartate [periplasm] + H+ [periplasm] <=> L-Aspartate [cytosol] + H+ [cytosol]. L-aspartate transport in via proton symport (periplasm), no gene assigned. MetaNetX MNXR96106.
- L-Aspartate [periplasm] + 2 H+ [periplasm] => L-Aspartate [cytosol] + 2 H+ [cytosol]. Aspartate transport via proton symport (2 H) (periplasm), encoded by dctA. Rhea 29288, 29289; MetaNetX MNXR96104.
- L-Aspartate [periplasm] + 3 H+ [periplasm] => L-Aspartate [cytosol] + 3 H+ [cytosol]. L-asparate transport via proton symport (3 H) (periplasm), encoded by dcuA or dcuB. MetaNetX MNXR96105.
- L-Aspartate [periplasm] + H+ [periplasm] => L-Aspartate [cytosol] + H+ [cytosol]. L-aspartate transport in via proton symport (periplasm), encoded by gltP. MetaNetX MNXR96106.
- Beta-Alanine [periplasm] + H+ [periplasm] => Beta-Alanine [cytosol] + H+ [cytosol]. Beta-alanine transport in via proton symport (periplasm), encoded by cycA. Rhea 29460, 29459; MetaNetX MNXR96212.
- ATP [cytosol] + Cys Gly [periplasm] + H2O [cytosol] => ADP [cytosol] + Cys Gly [cytosol] + H+ [cytosol] + Phosphate [cytosol]. L-Cysteinylglycine (Cys-Gly) transport via ABC system (periplasm), encoded by dppA and dppB and dppC and dppD and dppF. MetaNetX MNXR96656.
- ATP [cytosol] + Choline [periplasm] + H2O [cytosol] => ADP [cytosol] + Choline [cytosol] + H+ [cytosol] + Phosphate [cytosol]. Choline transport via ABC system (periplasm), encoded by ECH74115_3253 and ECH74115_3254 and ECH74115_3255 and ECH74115_3256. Rhea 38715, 38718; MetaNetX MNXR96691.
- Biotin [periplasm] + H+ [periplasm] => Biotin [cytosol] + H+ [cytosol]. Biotin transport via proton symport (periplasm), no gene assigned. MetaNetX MNXR96334.
- Choline [periplasm] + H+ [periplasm] => Choline [cytosol] + H+ [cytosol]. Choline transport via proton symport (periplasm), encoded by betT or ECH74115_2527. Rhea 28843, 28845; MetaNetX MNXR96692.
- ATP [cytosol] + Butanesulfonate [periplasm] + H2O [cytosol] => ADP [cytosol] + Butanesulfonate [cytosol] + H+ [cytosol] + Phosphate [cytosol]. Butanesulfonate transport via ABC system (periplasm), encoded by (ECH74115_1098 and ECH74115_1095 and ECH74115_1096) or (tauA and tauB and tauC). MetaNetX MNXR96350.
- N,N'-diacetylchitobiose [periplasm] + Phosphoenolpyruvate [cytosol] => Diacetylchitobiose-6-phosphate [cytosol] + Pyruvate [cytosol]. Chitobiose transport via PEP:Pyr PTS (periplasm), encoded by ptsI. MetaNetX MNXR138170.
- ATP [cytosol] + Cobinamide [periplasm] + H2O [cytosol] => ADP [cytosol] + Cobinamide [cytosol] + H+ [cytosol] + Phosphate [cytosol]. Cobinamide transport via ABC system (uptake, periplasm) (EC 3.6.3.33), encoded by btuC and btuD and btuF. MetaNetX MNXR96467.
- ATP [cytosol] + Cob(I)alamin [periplasm] + H2O [cytosol] => ADP [cytosol] + Cob(I)alamin [cytosol] + H+ [cytosol] + Phosphate [cytosol]. Cob(1)alamin transport via ABC system (periplasm) (EC 3.6.3.33), encoded by btuC and btuD and btuF. MetaNetX MNXR96471.
- CO2 [periplasm] <=> CO2 [cytosol]. CO2 transporter via diffusion (periplasm), spontaneous (no gene). MetaNetX MNXR96810.
- Cyanate [periplasm] + H+ [periplasm] => Cyanate [cytosol] + H+ [cytosol]. Cyanate transport via proton symport (periplasm), encoded by cynX. Rhea 29233, 29232; MetaNetX MNXR96962.
- ATP [cytosol] + D-Cysteine [periplasm] + H2O [cytosol] => ADP [cytosol] + D-Cysteine [cytosol] + H+ [cytosol] + Phosphate [cytosol]. D-cysteine uptake via ABC system (periplasm), no gene assigned. MetaNetX MNXR96996.
- Deoxycytidine [periplasm] + H+ [periplasm] => Deoxycytidine [cytosol] + H+ [cytosol]. Deoxycytidine transport in via proton symport (periplasm), encoded by nupC or nupG. Rhea 29975, 29976; MetaNetX MNXR97209.
- 2-Dehydro-3-deoxy-D-gluconate [periplasm] + H+ [periplasm] <=> 2-Dehydro-3-deoxy-D-gluconate [cytosol] + H+ [cytosol]. 2-dehydro-3-deoxy-D-gluconate transport via proton symport, reversible (periplasm), encoded by kdgT. Rhea 29945, 29943; MetaNetX MNXR138207.
- Cytidine [periplasm] + H+ [periplasm] => Cytidine [cytosol] + H+ [cytosol]. Cytidine transport in via proton symport (periplasm), encoded by nupC or nupG. Rhea 29986, 29984; MetaNetX MNXR97044.
- H+ [periplasm] + D-Lactate [periplasm] <=> H+ [cytosol] + D-Lactate [cytosol]. D-lactate transport via proton symport (periplasm), encoded by lldP. MetaNetX MNXR97838.
- Deoxyguanosine [periplasm] + H+ [periplasm] => Deoxyguanosine [cytosol] + H+ [cytosol]. Deoxyguanosine transport in via proton symport (periplasm), encoded by nupG. MetaNetX MNXR97325.
- Dihydroxyacetone [periplasm] <=> Dihydroxyacetone [cytosol]. Dihydroxyacetone transport via facilitated diffusion (periplasm), no gene assigned. MetaNetX MNXR97367.
- Deoxyadenosine [periplasm] + H+ [periplasm] => Deoxyadenosine [cytosol] + H+ [cytosol]. Deoxyadenosine transport in via proton symport (periplasm), encoded by nupG or nupC. Rhea 29982, 29979; MetaNetX MNXR97080.
- D-Alanine [periplasm] + H+ [periplasm] => D-Alanine [cytosol] + H+ [cytosol]. D-alanine transport in via proton symport (periplasm), encoded by cycA. Rhea 28903, 28904; MetaNetX MNXR97135.
- Deoxyinosine [periplasm] + H+ [periplasm] => Deoxyinosine [cytosol] + H+ [cytosol]. Deoxyinosine transport in via proton symport (periplasm), encoded by nupG. Rhea 29971, 29972; MetaNetX MNXR97465.
- Dimethyl sulfoxide [periplasm] <=> Dimethyl sulfoxide [cytosol]. Dimethyl sulfoxide transport via diffusion (periplasm), spontaneous (no gene). Rhea 29700, 29701; MetaNetX MNXR97533.
- ATP [cytosol] + Coprogen [periplasm] + H2O [cytosol] => ADP [cytosol] + Coprogen [cytosol] + H+ [cytosol] + Phosphate [cytosol]. Coprogen transport via ABC system (periplasm), encoded by fhuB and fhuC and fhuD. MetaNetX MNXR96873.
- H+ [periplasm] + D-Serine [periplasm] => H+ [cytosol] + D-Serine [cytosol]. D-serine transport in via proton symport (periplasm), encoded by cycA. MetaNetX MNXR97798.
- Deoxyuridine [periplasm] + H+ [periplasm] => Deoxyuridine [cytosol] + H+ [cytosol]. Deoxyuridine transport in via proton symport (periplasm), encoded by nupG or nupC. Rhea 29970, 29969; MetaNetX MNXR97820.
- Ethanolamine [periplasm] + H+ [periplasm] => Ethanolamine [cytosol] + H+ [cytosol]. Ethanolamine transport in via proton symport, no gene assigned. MetaNetX MNXR97975.
- ATP [cytosol] + Ethanesulfonate [periplasm] + H2O [cytosol] => ADP [cytosol] + Ethanesulfonate [cytosol] + H+ [cytosol] + Phosphate [cytosol]. Ethanesulfonate transport via ABC system (periplasm), encoded by ECH74115_1098 and ECH74115_1095 and ECH74115_1096. MetaNetX MNXR97977.
- Ethanol [periplasm] <=> Ethanol [cytosol]. Ethanol reversible transport via diffusion (periplasm), spontaneous (no gene). Rhea 35269, 35267; MetaNetX MNXR97980.
- D-Fructose 6-phosphate [periplasm] + 2 Phosphate [cytosol] => D-Fructose 6-phosphate [cytosol] + 2 Phosphate [periplasm]. Fructose-6-phosphate transport via phosphate antiport (periplasm), encoded by uhpT. MetaNetX MNXR99079.
- Formaldehyde [periplasm] <=> Formaldehyde [cytosol]. Formaldehyde transport via diffusion (periplasm), spontaneous (no gene). MetaNetX MNXR99238.
- Enterochelin [cytosol] + H+ [periplasm] => Enterochelin [periplasm] + H+ [cytosol]. Enterochelin transport (secretion), encoded by ECH74115_0676. Rhea 29435, 29438; MetaNetX MNXR99550.
- ATP [cytosol] + L-Carnitine [periplasm] + H2O [cytosol] => ADP [cytosol] + L-Carnitine [cytosol] + H+ [cytosol] + Phosphate [cytosol]. L-carnitine transport via ABC system (periplasm), encoded by proV and proW and proX. Rhea 38719, 38722; MetaNetX MNXR96905.
- L-Carnitine [periplasm] + H+ [periplasm] <=> L-Carnitine [cytosol] + H+ [cytosol]. L-carnitine outward transport (H+ antiport), encoded by proP. MetaNetX MNXR96907.
- D-Fructuronate [periplasm] + H+ [periplasm] <=> D-Fructuronate [cytosol] + H+ [cytosol]. D-fructuronate transport via proton symport, reversible (periplasm), encoded by gntP. Rhea 28871, 28873; MetaNetX MNXR99658.
- D-Fructose [periplasm] + Phosphoenolpyruvate [cytosol] => D-Fructose 6-phosphate [cytosol] + Pyruvate [cytosol]. Fructose transport via PEP:Pyr PTS (f6p generating) (periplasm), encoded by manX and manY and manZ and ptsH and ptsI. MetaNetX MNXR99662.
- D-Fructose [periplasm] + Phosphoenolpyruvate [cytosol] => D-Fructose 1-phosphate [cytosol] + Pyruvate [cytosol]. D-fructose transport via PEP:Pyr PTS (periplasm), encoded by fruA and fruB and ptsH and ptsI. MetaNetX MNXR99661.
- L-Carnitine [periplasm] + Gamma-butyrobetaine [cytosol] => L-Carnitine [cytosol] + Gamma-butyrobetaine [periplasm]. Carnitine/butyrobetaine antiporter (periplasm), encoded by caiT. Rhea 29427, 29430; MetaNetX MNXR96908.
- L-Fucose [periplasm] + H+ [periplasm] <=> L-Fucose [cytosol] + H+ [cytosol]. L-fucose transport via proton symport (periplasm), encoded by fucP. MetaNetX MNXR99703.
- Fumarate [periplasm] + 2 H+ [periplasm] => Fumarate [cytosol] + 2 H+ [cytosol]. Fumarate transport via proton symport (2 H) (periplasm), encoded by dctA. Rhea 29332, 29334; MetaNetX MNXR99711.
- Fructoselysine [periplasm] + H+ [periplasm] => Fructoselysine [cytosol] + H+ [cytosol]. Fructoselysine transport via proton symport (periplasm), encoded by ECH74115_4682. MetaNetX MNXR99656.
- Fumarate [periplasm] + 3 H+ [periplasm] => Fumarate [cytosol] + 3 H+ [cytosol]. Fumarate transport via proton symport (3 H) (periplasm), encoded by dcuA or dcuB or dcuC. MetaNetX MNXR99712.
- D-Glucose 6-phosphate [periplasm] + 2 Phosphate [cytosol] => D-Glucose 6-phosphate [cytosol] + 2 Phosphate [periplasm]. Glucose-6-phosphate transport via phosphate antiport (periplasm), encoded by uhpT. MetaNetX MNXR99913.
- L-Galactonate [periplasm] + H+ [periplasm] => L-Galactonate [cytosol] + H+ [cytosol]. L-galactonate transport via proton symport (periplasm), encoded by ECH74115_5869. Rhea 28823, 28824; MetaNetX MNXR99958.
- D-Galactonate [periplasm] + H+ [periplasm] => D-Galactonate [cytosol] + H+ [cytosol]. D-galactonate transport via proton symport (periplasm), encoded by dgoT. Rhea 29836, 29838; MetaNetX MNXR99960.
- D-Galactarate [periplasm] + H+ [periplasm] <=> D-Galactarate [cytosol] + H+ [cytosol]. D-galactarte transport via proton symport, reversible (periplasm), encoded by gudP or garP. MetaNetX MNXR99962.
- ATP [cytosol] + Sn-Glycero-3-phosphocholine [periplasm] + H2O [cytosol] => ADP [cytosol] + Sn-Glycero-3-phosphocholine [cytosol] + H+ [cytosol] + Phosphate [cytosol]. Sn-glycerol-3-phosphocholine transport via ABC system (periplasm), encoded by ugpA and ugpB and ugpC and ECH74115_4765. MetaNetX MNXR99873.
- Galactitol [periplasm] + Phosphoenolpyruvate [cytosol] => Galactitol 1-phosphate [cytosol] + Pyruvate [cytosol]. Galactitol transport via PEP:Pyr PTS (periplasm), encoded by gatA and gatB and gatC and ptsH and ptsI. MetaNetX MNXR100018.
- Cytosine [periplasm] + H+ [periplasm] => Cytosine [cytosol] + H+ [cytosol]. Cytosine transport in via proton symport (periplasm), encoded by codB. Rhea 29937, 29935; MetaNetX MNXR96929.
- D-Galacturonate [periplasm] + H+ [periplasm] <=> D-Galacturonate [cytosol] + H+ [cytosol]. D-galacturonate transport via proton symport, reversible (periplasm), encoded by exuT. MetaNetX MNXR100020.
- ATP [cytosol] + D-Galactose [periplasm] + H2O [cytosol] => ADP [cytosol] + D-Galactose [cytosol] + H+ [cytosol] + Phosphate [cytosol]. D-galactose transport via ABC system (periplasm) (EC 3.6.3.17), encoded by (mglA and mglB and mglC) or (ECH74115_5750 and ECH74115_5745 and ytfR and ECH74115_5749). MetaNetX MNXR100023.
- ATP [cytosol] + Sn-Glycero-3-phosphoethanolamine [periplasm] + H2O [cytosol] => ADP [cytosol] + Sn-Glycero-3-phosphoethanolamine [cytosol] + H+ [cytosol] + Phosphate [cytosol]. Sn-glycerol-3-phosphoethanolamine transport via ABC system (periplasm), encoded by ugpA and ugpB and ugpC and ECH74115_4765. MetaNetX MNXR99883.
- ATP [cytosol] + Glycerophosphoglycerol [periplasm] + H2O [cytosol] => ADP [cytosol] + Glycerophosphoglycerol [cytosol] + H+ [cytosol] + Phosphate [cytosol]. Sn-glycerol-3-phosphoglycerol transport via ABC system (periplasm), encoded by ugpA and ugpB and ugpC and ECH74115_4765. MetaNetX MNXR99885.
- ATP [cytosol] + Sn-Glycero-3-phospho-1-inositol [periplasm] + H2O [cytosol] => ADP [cytosol] + Sn-Glycero-3-phospho-1-inositol [cytosol] + H+ [cytosol] + Phosphate [cytosol]. Sn-glycerol-3-phosphoethanolamine transport via ABC system (periplasm), encoded by ugpA and ugpB and ugpC and ECH74115_4765. MetaNetX MNXR99887.
- D-Galactose [periplasm] + H+ [periplasm] => D-Galactose [cytosol] + H+ [cytosol]. D-galactose transport in via proton symport (periplasm), encoded by galP. Rhea 29019, 29022; MetaNetX MNXR100026.
- D-Glucosamine 6-phosphate [periplasm] + 2 Phosphate [cytosol] => D-Glucosamine 6-phosphate [cytosol] + 2 Phosphate [periplasm]. D-Glucosamine 6-phosphate transport via phosphate antiport (periplasm), encoded by uhpT. MetaNetX MNXR100032.
- D-Glucosamine [periplasm] + Phosphoenolpyruvate [cytosol] => D-Glucosamine 6-phosphate [cytosol] + Pyruvate [cytosol]. D-glucosamine transport via PEP:Pyr PTS (periplasm), encoded by manX and manY and manZ and ptsH and ptsI. MetaNetX MNXR100034.
- ATP [cytosol] + Glycerophosphoserine [periplasm] + H2O [cytosol] => ADP [cytosol] + Glycerophosphoserine [cytosol] + H+ [cytosol] + Phosphate [cytosol]. Sn-glycerol-3-phosphoserine transport via ABC system (periplasm), encoded by ugpA and ugpB and ugpC and ECH74115_4765. MetaNetX MNXR99892.
- ATP [cytosol] + Crotonobetaine [periplasm] + H2O [cytosol] => ADP [cytosol] + Crotonobetaine [cytosol] + H+ [cytosol] + Phosphate [cytosol]. Crotonobetaine transport via ABC system (periplasm), encoded by proV and proW and proX. MetaNetX MNXR96938.
- Crotonobetaine [periplasm] + H+ [periplasm] <=> Crotonobetaine [cytosol] + H+ [cytosol]. Cronobetaine outward transport (H+ antiport), encoded by proP. MetaNetX MNXR96939.
- D-Gluconate [periplasm] + H+ [periplasm] <=> D-Gluconate [cytosol] + H+ [cytosol]. D-gluconate transport via proton symport, reversible (periplasm), encoded by gntP or gntU or gntT. Rhea 28834, 28831; MetaNetX MNXR100209.
- D-Glucarate [periplasm] + H+ [periplasm] <=> D-Glucarate [cytosol] + H+ [cytosol]. D-glucarate transport via proton symport, reversible (periplasm), encoded by garP or gudP. MetaNetX MNXR100221.
- D-Glucuronate [periplasm] + H+ [periplasm] <=> D-Glucuronate [cytosol] + H+ [cytosol]. D-glucuronate transport via proton symport, reversible (periplasm), encoded by kdgT or exuT. Rhea 28956, 28958; MetaNetX MNXR100234.
- ATP [cytosol] + D-Glucose [periplasm] + H2O [cytosol] => ADP [cytosol] + D-Glucose [cytosol] + H+ [cytosol] + Phosphate [cytosol]. D-glucose transport via ABC system (periplasm) (EC 3.6.3.17), encoded by mglA and mglB and mglC. MetaNetX MNXR100236.
- D-Glucose [periplasm] + Phosphoenolpyruvate [cytosol] => D-Glucose 6-phosphate [cytosol] + Pyruvate [cytosol]. D-glucose transport via PEP:Pyr PTS (periplasm), encoded by (crr and malX and ptsH and ptsI) or (crr and ptsG and ptsH and ptsI) or (manX and manY and manZ and ptsH and ptsI). MetaNetX MNXR100237.
- D-Glucose [periplasm] + H+ [periplasm] => D-Glucose [cytosol] + H+ [cytosol]. D-glucose transport in via proton symport (periplasm), encoded by galP. MetaNetX MNXR100238.
- ATP [cytosol] + Glycerol 3-phosphate [periplasm] + H2O [cytosol] => ADP [cytosol] + Glycerol 3-phosphate [cytosol] + H+ [cytosol] + Phosphate [cytosol]. Sn-Glycerol 3-phosphate transport via ABC system (periplasm) (EC 3.6.3.20), encoded by ugpA and ugpB and ugpC and ECH74115_4765. Rhea 21669, 21670; MetaNetX MNXR100320.
- Glycerol 3-phosphate [periplasm] + Phosphate [cytosol] => Glycerol 3-phosphate [cytosol] + Phosphate [periplasm]. Glycerol-3-phosphate : phosphate antiporter (periplasm), encoded by glpT. Rhea 29016, 29015; MetaNetX MNXR100321.
- ATP [cytosol] + L-Glutamine [periplasm] + H2O [cytosol] => ADP [cytosol] + L-Glutamine [cytosol] + H+ [cytosol] + Phosphate [cytosol]. L-glutamine transport via ABC system (periplasm) (EC 3.6.3.21), encoded by glnH and glnP and glnQ. Rhea 29895, 29897; MetaNetX MNXR100258.
- (R)-Glycerate [periplasm] + H+ [periplasm] <=> (R)-Glycerate [cytosol] + H+ [cytosol]. D-glycerate transport via proton symport, reversible (periplasm), encoded by gudP or garP. MetaNetX MNXR100322.
- Glycolate [periplasm] + H+ [periplasm] <=> Glycolate [cytosol] + H+ [cytosol]. Glycolate transport via proton symport, reversible (periplasm), encoded by lldP. Rhea 29414, 29413; MetaNetX MNXR100334.
- Glycolate [periplasm] + Sodium [periplasm] => Glycolate [cytosol] + Sodium [cytosol]. Glycolate transport via sodium symport (periplasm), encoded by actP. MetaNetX MNXR100335.
- Glycerol [cytosol] <=> Glycerol [periplasm]. Glycerol transport via channel (periplasm), encoded by glpF (can also be spontaneous). Rhea 29676, 29678; MetaNetX MNXR100343.
- Glycine [periplasm] + H+ [periplasm] => Glycine [cytosol] + H+ [cytosol]. Glycine transport in via proton symport (periplasm), encoded by cycA or ECH74115_2527. Rhea 28901, 28902; MetaNetX MNXR100368.
- Glycine [periplasm] + H+ [periplasm] <=> Glycine [cytosol] + H+ [cytosol]. Glycine transport in via proton symport (periplasm), no gene assigned. Rhea 28901, 28902; MetaNetX MNXR100368.
- Glycine [periplasm] + Sodium [periplasm] => Glycine [cytosol] + Sodium [cytosol]. Glycine transport in via sodium symport (periplasm), encoded by agcS. MetaNetX MNXR100351.
- ATP [cytosol] + L-Glutamate [periplasm] + H2O [cytosol] => ADP [cytosol] + L-Glutamate [cytosol] + H+ [cytosol] + Phosphate [cytosol]. L-glutamate transport via ABC system (periplasm) (EC 3.6.3.21), encoded by gltI and gltJ and gltK and gltL. Rhea 29038, 29035; MetaNetX MNXR100299.
- 4-Aminobutanoate [cytosol] + L-Glutamate [periplasm] <=> 4-Aminobutanoate [periplasm] + L-Glutamate [cytosol]. 4-aminobutyrate/glutamate antiport (periplasm), encoded by gadC. Rhea 28919, 28920; MetaNetX MNXR100276.
- 4-Aminobutanoate [periplasm] + H+ [periplasm] => 4-Aminobutanoate [cytosol] + H+ [cytosol]. 4-aminobutyrate transport in via proton symport (periplasm), encoded by gabP. Rhea 28916, 28917; MetaNetX MNXR94994.
- L-Glutamate [periplasm] + H+ [periplasm] <=> L-Glutamate [cytosol] + H+ [cytosol]. L-glutamate transport via proton symport, reversible (periplasm), encoded by gltP. MetaNetX MNXR100300.
- L-Glutamate [periplasm] + Sodium [periplasm] => L-Glutamate [cytosol] + Sodium [cytosol]. Na+/glutamate symport (periplasm), encoded by gltS. Rhea 29034, 29033; MetaNetX MNXR100285.
- D-Glyceraldehyde [periplasm] <=> D-Glyceraldehyde [cytosol]. Glyceraldehyde facilitated diffusion (periplasm), encoded by glpF. MetaNetX MNXR100311.
- ATP [cytosol] + Glycine betaine [periplasm] + H2O [cytosol] => ADP [cytosol] + Glycine betaine [cytosol] + H+ [cytosol] + Phosphate [cytosol]. Glycine betaine transport via ABC system (periplasm), encoded by ECH74115_3253 and ECH74115_3254 and ECH74115_3255 and ECH74115_3256. Rhea 32784, 32785; MetaNetX MNXR100314.
- Glycine betaine [periplasm] + H+ [periplasm] => Glycine betaine [cytosol] + H+ [cytosol]. Glycine betaine transport via proton symport (periplasm), encoded by ECH74115_2527 or proP. MetaNetX MNXR100315.
- ATP [cytosol] + Glycerol 2-phosphate [periplasm] + H2O [cytosol] => ADP [cytosol] + Glycerol 2-phosphate [cytosol] + H+ [cytosol] + Phosphate [cytosol]. Sn-Glycerol 2-phosphate transport via ABC system (periplasm), encoded by ugpA and ugpB and ugpC and ECH74115_4765. Rhea 34761, 34759; MetaNetX MNXR100318.
- ATP [cytosol] + H2O [cytosol] + L-Histidine [periplasm] => ADP [cytosol] + H+ [cytosol] + L-Histidine [cytosol] + Phosphate [cytosol]. L-histidine transport via ABC system (periplasm) (EC 3.6.3.21), encoded by hisJ and hisM and hisP and hisQ. Rhea 29893, 29894; MetaNetX MNXR100644.
- H+ [periplasm] + L-Histidine [periplasm] <=> H+ [cytosol] + L-Histidine [cytosol]. L-histidine reversible transport via proton symport (periplasm), encoded by aroP. Rhea 37049, 37050; MetaNetX MNXR100645.
- Guanosine [periplasm] + H+ [periplasm] => Guanosine [cytosol] + H+ [cytosol]. Guanosine transport in via proton symport (periplasm), encoded by nupG. MetaNetX MNXR100434.
- H+ [periplasm] + L-Homoserine [cytosol] => H+ [cytosol] + L-Homoserine [periplasm]. L-homoserineserine efflux via proton symport, encoded by rhtA or rhtB. Rhea 29004, 29003; MetaNetX MNXR100676.
- 3-(3-hydroxy-phenyl)propionate [periplasm] + H+ [periplasm] <=> 3-(3-hydroxy-phenyl)propionate [cytosol] + H+ [cytosol]. 3-(3-hydroxyphenyl)propionate transport via proton symport, reversible (periplasm), encoded by ECH74115_0428. Rhea 28910, 28907; MetaNetX MNXR100696.
- ATP [cytosol] + H2O [cytosol] + L-Isoleucine [periplasm] => ADP [cytosol] + H+ [cytosol] + L-Isoleucine [cytosol] + Phosphate [cytosol]. L-isoleucine transport via ABC system (periplasm), encoded by livF and livG and livH and livJ and livM. Rhea 29820, 29819; MetaNetX MNXR100821.
- H+ [periplasm] + L-Isoleucine [periplasm] <=> H+ [cytosol] + L-Isoleucine [cytosol]. L-isoleucine reversible transport via proton symport (periplasm), encoded by brnQ. MetaNetX MNXR100822.
- H+ [periplasm] + Indole [periplasm] <=> H+ [cytosol] + Indole [cytosol]. Indole transport via proton symport, reversible (periplasm), encoded by mtr. Rhea 29228, 29227; MetaNetX MNXR100835.
- Hypoxanthine [periplasm] <=> Hypoxanthine [cytosol]. Hypoxanthine transport (periplasm), no gene assigned. MetaNetX MNXR100749.
- Myo-Inositol [periplasm] + Sodium [periplasm] => Myo-Inositol [cytosol] + Sodium [cytosol]. Na+/myo-inositol symporter (periplasm), encoded by ECH74115_5111. MetaNetX MNXR100840.
- H+ [periplasm] + Inosine [periplasm] => H+ [cytosol] + Inosine [cytosol]. Inosine transport in via proton symport (periplasm), encoded by nupG. Rhea 29965, 29964; MetaNetX MNXR100850.
- ATP [cytosol] + H2O [cytosol] + Isethionic acid [periplasm] => ADP [cytosol] + H+ [cytosol] + Isethionic acid [cytosol] + Phosphate [cytosol]. Isethionate transport via ABC system (periplasm), encoded by (tauA and tauB and tauC) or (ECH74115_1098 and ECH74115_1095 and ECH74115_1096). MetaNetX MNXR100880.
- ATP [cytosol] + H2O [cytosol] + KDO(2)-lipid IV(A) [cytosol] => ADP [cytosol] + H+ [cytosol] + KDO(2)-lipid IV(A) [periplasm] + Phosphate [cytosol]. KDO(2)-lipid IV A transport via ABC system (periplasm), encoded by msbA. Rhea 35248, 35249; MetaNetX MNXR100899.
- L-alanine-L-glutamate [periplasm] + H+ [periplasm] => L-alanine-L-glutamate [cytosol] + H+ [cytosol]. L-alanyl-L-glutamate transport in via proton symport (periplasm), encoded by tppB or ECH74115_4843 or ECH74115_5646 or ECH74115_0799. Rhea 35131, 35132; MetaNetX MNXR101006.